Organism: Silicibacter pomeroyi DSS-3
Source: RegPrecise 3
Regulator type: Transcription factor
Size: 7 genes in 1 operons
Method: comparative genomics reconstruction; positions are relative to the first gene's start codon

Regulated operons:
Operon chvI-chvG-Jann_0538-manX-SPO0714-phbH-SPO0716
  Site: GATTCG-(12)-GATTCG at -91 (score 8.2)
  chvI (SPO0710): DNA-binding response regulator ChvI
  chvG (SPO0711): Sensor histidine kinase ChvG (EC 2.7.3.-)
  Jann_0538 (SPO0712): HPr kinase/phosphorylase (EC 2.7.1.-) (EC 2.7.4.-)
  manX (SPO0713): Uncharacterized P-loop ATPase protein UPF0042
  SPO0714: PTS system IIA component, mannose/fructose/sorbose (Man) family
  phbH (SPO0715): Phosphocarrier protein HPr EC=2.7.11.-
  SPO0716: hypothetical protein

Regulon: Chvl regulon
Regulator family: OmpR
Regulator locus tag: SPO0710
Regulog: Chvl - Rhodobacterales
